One subsystem of Published model iMA945, a genome-scale metabolic model of an organism that the file does not name: 17 reactions.
The model file names no subsystems; reactions are grouped by the subsystem or pathway that their identifiers have in BiGG, VMH, KEGG or MetaCyc, so a group may be only a fragment of its pathway.

- ala-L + atp + trnaala → alatrna + amp + ppi in the cytoplasm. Alanyl-tRNA synthetase (EC 6.1.1.7), no gene assigned.
- arg-L + atp + trnaarg → amp + argtrna + ppi in the cytoplasm. Arginyl-tRNA synthetase (EC 6.1.1.19), no gene assigned.
- asp-L + atp + trnaasp → amp + asptrna + ppi in the cytoplasm. Aspartyl-tRNA synthetase (EC 6.1.1.12, 6.1.1.23), no gene assigned.
- atp + cys-L + trnacys → amp + cystrna + ppi in the cytoplasm. Cysteinyl-tRNA synthetase (EC 6.1.1.15, 6.1.1.16), no gene assigned.
- 10fthf + mettrna → fmettrna + h + thf in the cytoplasm. Methionyl-tRNA formyltransferase (EC 2.1.2.9), no gene assigned.
- atp + gly + trnagly → amp + glytrna + ppi in the cytoplasm. Glycyl-tRNA synthetase (EC 6.1.1.14), no gene assigned.
- atp + his-L + trnahis → amp + histrna + ppi in the cytoplasm. Histidyl-tRNA synthetase (EC 6.1.1.21), no gene assigned.
- atp + ile-L + trnaile → amp + iletrna + ppi in the cytoplasm. Isoleucyl-tRNA synthetase (EC 6.1.1.5), no gene assigned.
- atp + leu-L + trnaleu → amp + leutrna + ppi in the cytoplasm. Leucyl-tRNA synthetase (EC 6.1.1.4), no gene assigned.
- atp + lys-L + trnalys → amp + lystrna + ppi in the cytoplasm. Lysyl-tRNA synthetase (EC 6.1.1.6), no gene assigned.
- atp + phe-L + trnaphe → amp + phetrna + ppi in the cytoplasm. Phenylalanyl-tRNA synthetase (EC 6.1.1.20), no gene assigned.
- atp + pro-L + trnapro → amp + ppi + protrna in the cytoplasm. Prolyl-tRNA synthetase (EC 6.1.1.15), no gene assigned.
- atp + ser-L + trnaser → amp + ppi + sertrna in the cytoplasm. Seryl-tRNA synthetase (EC 6.1.1.11), no gene assigned.
- atp + ser-L + trnasecys → amp + ppi + sertrna(sec) in the cytoplasm. Seryl-tRNA synthetase (selenocystein) (EC 6.1.1.11), no gene assigned.
- selnp + sertrna(sec) → h + pi + sectrna in the cytoplasm. selenocysteine synthase (EC 2.9.1.1), no gene assigned.
- atp + thr-L + trnathr → amp + ppi + thrtrna in the cytoplasm. Threonyl-tRNA synthetase (EC 6.1.1.3), no gene assigned.
- atp + trnatyr + tyr-L → amp + ppi + tyrtrna in the cytoplasm. tyrosyl-tRNA synthetase (EC 6.1.1.1), no gene assigned.

Subsystem: tRNA charging